Pathway: L-methionine biosynthesis via salvage pathway
Organism: Shewanella sp. (strain ANA-3)

Class: Amino-acid biosynthesis

Sub-pathway: S-methyl-5-thio-alpha-D-ribose 1-phosphate from S-methyl-5'-thioadenosine (hydrolase route)
Step 1 of 2: 5'-methylthioadenosine/S-adenosylhomocysteine nucleosidase, gene mtnN (Shewana3_3052), UniProt A0KZQ7, EC 3.2.2.9
  S-adenosyl-L-homocysteine + H2O = S-(5-deoxy-D-ribos-5-yl)-L-homocysteine + adenine [RHEA:17805]
  S-methyl-5'-thioadenosine + H2O = 5-(methylsulfanyl)-D-ribose + adenine [RHEA:13617]
  5'-deoxyadenosine + H2O => 5-deoxy-D-ribose + adenine [RHEA:29859]
  Evidence for the pathway: by sequence model

Sub-pathway: L-methionine from S-methyl-5-thio-alpha-D-ribose 1-phosphate
Step 3 of 6: Enolase-phosphatase E1, gene mtnC (Shewana3_0089), UniProt A0KRB5, EC 3.1.3.77
  5-methylsulfanyl-2,3-dioxopentyl phosphate + H2O = 1,2-dihydroxy-5-(methylsulfanyl)pent-1-en-3-one + phosphate [RHEA:21700]
  Cofactors: Mg(2+)
  Function: Bifunctional enzyme that catalyzes the enolization of 2,3-diketo-5-methylthiopentyl-1-phosphate (DK-MTP-1-P) into the intermediate 2-hydroxy-3-keto-5-methylthiopentenyl-1-phosphate (HK-MTPenyl-1-P), which is then dephosphorylated to form the acireductone 1,2-dihydroxy-3-keto-5-methylthiopentene (DHK-MTPene).
  Evidence for the pathway: by sequence model
Step 4 of 6: Enolase-phosphatase E1, gene mtnC (Shewana3_0089), UniProt A0KRB5, EC 3.1.3.77
  5-methylsulfanyl-2,3-dioxopentyl phosphate + H2O = 1,2-dihydroxy-5-(methylsulfanyl)pent-1-en-3-one + phosphate [RHEA:21700]
  Cofactors: Mg(2+)
  Evidence for the pathway: by sequence model
